Testosterone
Sparidae, Comparative Toxicogenomics Database, MeSH D013739

Testosterone binds to protein:
- ESR1, ESR2 (PMID 19913605)
